Type: small molecule
Organism: Homo sapiens

Curated causal relations that act on it:
- UMPS (Uridine 5'-monophosphate synthase) down-regulates the quantity of [this small molecule] by chemical modification.
  Evidence (PMID 18020427; Homo sapiens): Orotate phosphoribosyltransferase (OPRTase, EC 2.4.2.10) catalyzes the Mg2+-dependent condensation of [this small molecule] (OA) with PRPP (5-alpha-d-phosphorylribose 1-diphosphate) to yield diphosphate (PPi) and the nucleotide OMP (orotidine 5'-monophosphate).

Regulated entity: orotic acid
Identifier: CHEBI:16742